Regulog: GguR - Pseudomonadaceae
Species: Pseudomonadaceae
Database: RegPrecise 3
Biological process: Glucuronate utilization; Glucarate utilization; Galacturonate utilization; Galactarate utilization
Regulator family: GntR/Others
Regulator type: Transcription factor
Genomes: Azotobacter vinelandii AvOP (2 genes); Pseudomonas putida KT2440 (15 genes); Pseudomonas syringae pv. tomato str. DC3000 (12 genes); Pseudomonas entomophila L48 (8 genes); Pseudomonas mendocina ymp (17 genes)
Most common sites: AAGTCATACGATAACGT, ATGTCATCATATGACTT, CTATTGTCGTACGACTT, AAGTCATACGACAACCT, AGGTTGTACGATAACTT, ATCTTGTCGTACAACTT

Regulated gene orthologs, most conserved first:
- kdgD (5-dehydro-4-deoxyglucarate dehydratase (EC 4.2.1.41)): 5 of 5 genomes (Avin_05220, PP3599, PSPTO4549, PSEEN2658, Pmen_1215)
- gguR (Predicted D-glucarate or D-galactorate utilization regulator, GntR family): 4 of 5 genomes (Avin_05190, PP3603, PSEEN2654, Pmen_3305)
- garP (D-galactarate permease): 4 of 5 genomes (PP3600, PSPTO4548, PSEEN2657, Pmen_1217)
- garD (D-galactarate dehydratase (EC 4.2.1.42)): 4 of 5 genomes (PP3601, PSPTO4547, PSEEN2656, Pmen_1218)
- udh (Uronate dehydrogenase (EC 1.1.1.203)): 3 of 5 genomes (PP1171, PSPTO1053, Pmen_3299)
- uxuL (Predicted glucuronolactone/galactarolactone lactonase): 3 of 5 genomes (PP1170, PSPTO1052, Pmen_3300)
- uxuP (Predicted glucuronate /galacturonate TRAP-type transporter, periplasmic component): 3 of 5 genomes (PP1169, PSPTO1051, Pmen_3301)
- uxuQ (Predicted glucuronate /galacturonate TRAP-type transporter, small permease component): 3 of 5 genomes (PP_1168, PSPTO1050, Pmen_3302)
- uxuM (Predicted glucuronate /galacturonate TRAP-type transporter, large permease component): 3 of 5 genomes (PP1167, PSPTO1049, Pmen_3303)
- PF00892 (Drug/metabolite transporter): 3 of 5 genomes (PP1166, PSPTO1048, Pmen_3304)
- aldE (Aldose 1-epimerase (EC 5.1.3.3)): 3 of 5 genomes (PP1165, PSPTO1047, Pmen_3306)
- kgsD (Alpha-ketoglutaric semialdehyde dehydrogenase (EC 1.2.1.26)): 3 of 5 genomes (PP3602, PSPTO3323, PSEEN2655)
- gudD (Glucarate dehydratase (EC 4.2.1.40)): 3 of 5 genomes (PP4757, PSEEN0731, Pmen_1216)
- gguT (Predicted hexarate transporter): 2 of 5 genomes (PP4758, PSEEN0730)
- exuT (Hexuronate transporter): 1 of 5 genomes (PSPTO5219)
- serA (D-3-phosphoglycerate dehydrogenase (EC 1.1.1.95)): 1 of 5 genomes (Pmen_1219)
- gudD2 (Glucarate dehydratase (EC 4.2.1.40)): 1 of 5 genomes (Pmen_1214)
- tctC (Tripartite tricarboxylate transporter family receptor, putative transporter for uronates): 1 of 5 genomes (Pmen_1213)
- tctB (Tripartite tricarboxylate transporter family small permease component, putative transporter for uronates): 1 of 5 genomes (Pmen_1212)
- tctA (Tripartite tricarboxylate transporter family large permease component, putative transporter for uronates): 1 of 5 genomes (Pmen_1211)
